Compound: Hydroxylamine hydrochloride
KEGG compound C11598

## Properties
* Formula: HCl. NH3O
* Exact mass: 68.9981
* Mol weight: 69.49

## Cross-references
* CAS: 5470-11-1
* PubChem: 13763
* NIKKAJI: J203.650I
